S-adenosyl-L-methionine:(indol-3-yl)pyruvate C-methyltransferase
KEGG reaction R01973

[Equation]
S-Adenosyl-L-methionine + Indolepyruvate <=> S-Adenosyl-L-homocysteine + 3-Methylindolepyruvate

[Compounds]
- S-Adenosyl-L-methionine (C00019, C15H22N6O5S)
- S-Adenosyl-L-homocysteine (C00021, C14H20N6O5S)
- Indolepyruvate (C00331, C11H9NO3)
- 3-Methylindolepyruvate (C05644, C12H11NO3)

[Substrate-product pairs]
- S-Adenosyl-L-methionine / S-Adenosyl-L-homocysteine (RC00003)
- Indolepyruvate / 3-Methylindolepyruvate (RC00631)

[Pathways]
- Tryptophan metabolism (map00380)
- Metabolic pathways (map01100)

[Enzymes]
- indolepyruvate C-methyltransferase (EC 2.1.1.47)
